Organism: Edwardsiella ictaluri (strain 93-146)

Sub-pathway: L-asparagine from L-aspartate (ammonia route)
Step 1 of 1: Aspartate--ammonia ligase, gene asnA (NT01EI_3900), UniProt C5BDG9, EC 6.3.1.1
  L-aspartate + NH4(+) + ATP = L-asparagine + AMP + diphosphate + H(+) [RHEA:11372]
  Location: Cytoplasm
  Evidence for the pathway: by sequence model

Pathway: L-asparagine biosynthesis (amino-acid biosynthesis) in Edwardsiella ictaluri (strain 93-146).
